alazopeptin biosynthesis

Organisms with evidence: not recorded in this copy
Source: MetaCyc
The source copy stores no step order; order and directions below are inferred from shared metabolites.

Identifier: PWY-8293
Pathway class: Antibiotic Biosynthesis
Expected taxonomic range: Bacteria

Reaction steps:
1. an N-acetyl-6-diazo-5-oxo-L-norleucyl-[6-diazo-5-oxo-L-norleucine-carrier protein] + H2O => a 6-diazo-5-oxo-L-norleucyl-[6-diazo-5-oxo-L-norleucine-carrier protein] + acetate (EC 3.5.1.-; RXN-22522)
   enzyme: N-acetyl-6-diazo-5-oxo-L-norleucyl-[6-diazo-5-oxo-L-norleucine-carrier protein] deacetylase, gene not recorded
   follows step 4
2. 6-diazo-5-oxo-L-norleucine + a 6-diazo-5-oxo-L-norleucyl-[6-diazo-5-oxo-L-norleucine-carrier protein] => 6-diazo-5-oxo-L-norleucyl-6-diazo-5-oxo-L-norleucine + a holo-[6-diazo-5-oxo-L-norleucine-carrier protein] + H+ (RXN-22521)
   enzyme: 6-diazo-5-oxo-L-norleucyl-6-diazo-5-oxo-L-norleucine synthase, gene not recorded
3. acetyl-CoA + 6-diazo-5-oxo-L-norleucine => N-acetyl-6-diazo-5-oxo-L-norleucine + coenzyme A + H+ (EC 2.3.1.307; RXN-22523)
   enzyme: 6-diazo-5-oxo-L-norleucine Nalpha-acetyltranferase, gene not recorded
4. ATP + N-acetyl-6-diazo-5-oxo-L-norleucine + a holo-[6-diazo-5-oxo-L-norleucine-carrier protein] => an N-acetyl-6-diazo-5-oxo-L-norleucyl-[6-diazo-5-oxo-L-norleucine-carrier protein] + AMP + diphosphate (EC 6.2.1.-; RXN-22520)
   enzyme: N-acetyl-6-diazo-5-oxo-L-norleucine:[AzpF 6-diazo-5-oxo-L-norleucine--carrier protein] ligase, gene not recorded
   follows step 2
5. ATP + L-alanine + 6-diazo-5-oxo-L-norleucyl-6-diazo-5-oxo-L-norleucine => alazopeptin + AMP + diphosphate + H+ (EC 6.2.1.-; RXN-22519)
   enzyme: alazopeptin synthase, gene not recorded
   follows step 2
